A biochemical reaction

[Equation]
Hexadecanoic acid + Protein <=> Palmitoyl-protein + H2O

[Compounds]
H2O (C00001, H2O)
Protein (C00017, C2H4NO2R(C2H2NOR)n)
Hexadecanoic acid (C00249, C16H32O2)
Palmitoyl-protein (C06412)

The reaction described above: palmitoyl-protein hydrolase
KEGG reaction R01705

[Enzymes]
palmitoyl[protein] hydrolase (EC 3.1.2.22)

[Comment]
thioester-specific (see R08602)

[Cross-references]
RHEA: 19236
